LOS core biosynthesis: steps and enzymes across species

Class: Bacterial outer membrane biogenesis. Curated in 8 organisms.

Members:
- ADP-L-glycero-D-manno-heptose-6-epimerase (EC 5.1.3.20), 5 proteins: ADP-D-glycero-beta-D-manno-heptose = ADP-L-glycero-beta-D-manno-heptose
- Lipooligosaccharide heptosyltransferase 2 (EC 2.4.99.24), 4 proteins: an L-alpha-D-Hep-(1->5)-[alpha-Kdo-(2->4)]-alpha-Kdo-(2->6)-lipid A + ADP-L-glycero-beta-D-manno-heptose = an L-alpha-D-Hep-(1->3)-L-alpha-D-Hep-(1->5)-[alpha-Kdo-(2->4)]-alpha-Kdo-(2->6)-lipid A + ADP + H(+)
- Phosphoheptose isomerase (EC 5.3.1.28), 4 proteins: 2 D-sedoheptulose 7-phosphate = D-glycero-alpha-D-manno-heptose 7-phosphate + D-glycero-beta-D-manno-heptose 7-phosphate
- D-glycero-beta-D-manno-heptose-1,7-bisphosphate 7-phosphatase (EC 3.1.3.82), 4 proteins: D-glycero-beta-D-manno-heptose 1,7-bisphosphate + H2O = D-glycero-beta-D-manno-heptose 1-phosphate + phosphate
- Bifunctional protein HldE (EC 2.7.1.167, 2.7.7.70), 3 proteins: D-glycero-beta-D-manno-heptose 7-phosphate + ATP = D-glycero-beta-D-manno-heptose 1,7-bisphosphate + ADP + H(+); D-glycero-beta-D-manno-heptose 1-phosphate + ATP + H(+) = ADP-D-glycero-beta-D-manno-heptose + diphosphate
- Phosphoheptose isomerase 1 (EC 5.3.1.28), 1 protein: 2 D-sedoheptulose 7-phosphate = D-glycero-alpha-D-manno-heptose 7-phosphate + D-glycero-beta-D-manno-heptose 7-phosphate
- D-glycero-alpha-D-manno-heptose-1,7-bisphosphate 7-phosphatase (EC 3.1.3.83), 1 protein: D-glycero-alpha-D-manno-heptose 1,7-bisphosphate + H2O = D-glycero-alpha-D-manno-heptose 1-phosphate + phosphate
- Lipopolysaccharide core biosynthesis protein WaaS, 1 protein
- Probable 3-deoxy-manno-octulosonic acid transferase (EC 2.4.99.15), 1 protein: an alpha-Kdo-(2->4)-alpha-Kdo-(2->6)-lipid IVA + CMP-3-deoxy-beta-D-manno-octulosonate = an alpha-Kdo-(2->4)-alpha-Kdo-(2->4)-alpha-Kdo-(2->6)-lipid IVA + CMP + H(+); alpha-Kdo-(2->4)-alpha-Kdo-(2->6)-lipid IVA (E. coli) + CMP-3-deoxy-beta-D-manno-octulosonate = alpha-Kdo-(2->4)-alpha-Kdo-(2->4)-alpha-Kdo-(2->6)-lipid IVA + CMP + H(+)
